Quercetin (part 2 of 7)
Mus musculus, Comparative Toxicogenomics Database, MeSH D011794

- Quercetin inhibits the reaction [Streptozocin results in increased expression of CDKN1A mRNA] (PMID 19496084)
- Quercetin inhibits the reaction [TRP53 protein results in increased expression of CDKN1A mRNA] (PMID 18813348)
- Quercetin affects the reaction [sodium arsenate affects the expression of CEACAM20 protein] (PMID 37797956)
- Quercetin inhibits the reaction [[Dexamethasone co-treated with 1-Methyl-3-isobutylxanthine co-treated with INS1 protein] results in increased expression of CEBPA protein] (PMID 18586010)
- Quercetin inhibits the reaction [Dietary Fats results in increased expression of CEBPA protein] (PMID 22447684)
- Quercetin inhibits the reaction [[Methionine deficiency co-treated with Choline deficiency] results in decreased expression of CEBPA mRNA] (PMID 25712622)
- Quercetin inhibits the reaction [[Methionine deficiency co-treated with Choline deficiency] results in increased expression of CEBPB mRNA] (PMID 25712622)
- Quercetin inhibits the reaction [Dietary Fats results in decreased expression of CHIL3 mRNA] (PMID 24465016)
- [Quercetin co-treated with Dietary Fats] affects the expression of CHKA mRNA (PMID 23359794)
- Quercetin inhibits the reaction [Lipopolysaccharides results in increased activity of CHUK protein] (PMID 16171798)
- [Dietary Fats co-treated with Quercetin] affects the expression of CIB3 mRNA (PMID 25047408)
- Quercetin promotes the reaction [Lead results in decreased expression of CLDN11 mRNA] (PMID 32232643)
- Quercetin inhibits the reaction [Carbon Tetrachloride results in increased expression of COL1A1 mRNA] (PMID 27601294)
- Quercetin inhibits the reaction [[Methionine deficiency co-treated with Choline deficiency] results in increased expression of COL1A1 mRNA] (PMID 22915297)
- Quercetin inhibits the reaction [TGFB1 protein results in increased expression of COL1A1 mRNA] (PMID 21216973)
- tin protoporphyrin IX inhibits the reaction [Quercetin inhibits the reaction [TGFB1 protein results in increased expression of COL1A1 mRNA]] (PMID 21216973)
- Quercetin inhibits the reaction [[Methionine deficiency co-treated with Choline deficiency] results in increased expression of COL3A1 mRNA] (PMID 22915297)
- [Quercetin co-treated with Dietary Fats] affects the expression of COQ10B mRNA (PMID 23359794)
- Quercetin inhibits the reaction [Lipopolysaccharides results in decreased expression of COX7B2 mRNA] (PMID 22185406)
- dorsomorphin inhibits the reaction [Quercetin inhibits the reaction [Lipopolysaccharides results in decreased expression of CPT1A mRNA]] (PMID 24465016)
- Quercetin inhibits the reaction [Lipopolysaccharides results in decreased expression of CPT1A mRNA] (PMID 24465016)
- [Catechin co-treated with Quercetin] results in increased phosphorylation of CREB1 protein (PMID 26363153)
- Quercetin analog inhibits the reaction [POMC protein modified form results in increased phosphorylation of CREB1 protein] (PMID 26586997)
- Quercetin inhibits the reaction [lead acetate results in decreased phosphorylation of CREB1 protein] (PMID 23855546)
- S-Nitroso-N-Acetylpenicillamine inhibits the reaction [Quercetin results in decreased phosphorylation of CREB1 protein] (PMID 17135264)
- Quercetin inhibits the reaction [CREBBP protein binds to CXCL10 promoter] (PMID 21857970)
- Quercetin inhibits the reaction [CREBBP protein binds to CXCL2 promoter] (PMID 21857970)
- Quercetin inhibits the reaction [TNF protein promotes the reaction [CREBBP protein binds to CXCL10 promoter]] (PMID 17449583)
- Quercetin inhibits the reaction [TNF protein promotes the reaction [CREBBP protein binds to CXCL2 promoter]] (PMID 17449583)
- Quercetin inhibits the reaction [perfluorooctanoic acid results in increased expression of CRP protein] (PMID 26054880)
- [Dietary Fats co-treated with Quercetin] affects the expression of CSAD mRNA (PMID 25047408)
- Quercetin inhibits the reaction [Lipopolysaccharides results in increased expression of CSF2 mRNA] (PMID 23735482)
- Quercetin inhibits the reaction [Lipopolysaccharides results in increased secretion of CSF2 protein] (PMID 23735482)
- Quercetin inhibits the reaction [[INS1 protein co-treated with PRL protein] results in increased expression of CSN2 mRNA] (PMID 7648427)
- Quercetin inhibits the reaction [Calcium Chloride results in increased expression of CTSB protein] (PMID 22728078)
- Quercetin inhibits the reaction [Calcium Chloride results in increased expression of CTSK protein] (PMID 22728078)
- Quercetin inhibits the reaction [TNFSF11 protein results in increased expression of CTSK mRNA] (PMID 19495926)
- Quercetin affects the reaction [CX3CR1 protein affects the activity of PTGS2 protein] (PMID 20361964)
- [Quercetin co-treated with Lipopolysaccharides] results in increased expression of CX3CR1 mRNA (PMID 38823456)
- Quercetin inhibits the reaction [CX3CR1 protein affects the abundance of A2-E (N-retinylidene-N-retinylethanolamine)] (PMID 20361964)
- Quercetin inhibits the reaction [Lipopolysaccharides results in increased expression of CXCL1 protein] (PMID 23099361)
- [Quercetin co-treated with Lipopolysaccharides] results in decreased expression of CXCL10 mRNA (PMID 38823456)
- Quercetin inhibits the reaction [Lipopolysaccharides results in increased expression of CXCL10 mRNA] (PMID 19426678)
- Quercetin inhibits the reaction [Poly I-C results in increased expression of CXCL10 mRNA] (PMID 19426678)
- Quercetin inhibits the reaction [RELA protein modified form binds to CXCL10 promoter] (PMID 21857970)
- Quercetin inhibits the reaction [TNF protein promotes the reaction [RELA protein binds to CXCL10 promoter]] (PMID 17449583)
- Quercetin inhibits the reaction [TNF protein results in increased expression of CXCL10] (PMID 21857970)
- Quercetin inhibits the reaction [TNF protein results in increased expression of CXCL10 mRNA] (PMID 17449583)
- Quercetin inhibits the reaction [Lipopolysaccharides results in increased expression of CXCL2 protein] (PMID 23099361)
- Quercetin inhibits the reaction [RELA protein modified form binds to CXCL2 promoter] (PMID 21857970)
- Quercetin inhibits the reaction [TNF protein promotes the reaction [RELA protein binds to CXCL2 promoter]] (PMID 17449583)
- Quercetin inhibits the reaction [TNF protein results in increased expression of CXCL2] (PMID 21857970)
- Quercetin inhibits the reaction [TNF protein results in increased expression of CXCL2 mRNA] (PMID 17449583)
- Quercetin inhibits the reaction [Cisplatin affects the localization of CYCS protein] (PMID 38490643)
- Quercetin promotes the reaction [Cyclic AMP results in increased expression of CYP11A1 mRNA] (PMID 28668616)
- [Quercetin co-treated with Oxygen] results in increased expression of CYP1A1 mRNA (PMID 29432836)
- [Quercetin co-treated with Oxygen] results in increased expression of CYP1A1 protein (PMID 29432836)
- Quercetin inhibits the reaction [Benzo(a)pyrene results in increased activity of CYP1A1 protein] (PMID 18057710)
- Quercetin inhibits the reaction [beta-Naphthoflavone results in increased expression of CYP1A1 mRNA] (PMID 20930378)
- [Quercetin co-treated with Oxygen] results in increased expression of CYP1A2 mRNA (PMID 29432836)
- [Quercetin co-treated with Oxygen] results in increased expression of CYP1B1 mRNA (PMID 29432836)
- [Dietary Fats co-treated with Quercetin] affects the expression of CYP2B10 mRNA (PMID 25047408)
- [Dietary Fats co-treated with Quercetin] affects the expression of CYP2B13 mRNA (PMID 25047408)
- [Dietary Fats co-treated with Quercetin] affects the expression of CYP2B9 mRNA (PMID 25047408)
- Quercetin inhibits the reaction [Dietary Fats results in decreased expression of CYP2C50 mRNA] (PMID 22447684)
- Quercetin inhibits the reaction [Carbon Tetrachloride results in increased expression of CYP2E1 protein] (PMID 26218279)
- [Dietary Fats co-treated with Quercetin] affects the expression of CYP3A59 mRNA (PMID 25047408)
- [Quercetin co-treated with Dietary Fats] affects the expression of CYP4A10 mRNA (PMID 23359794)
- [Quercetin co-treated with Dietary Fats] affects the expression of CYP4A14 mRNA (PMID 23359794)
- [Quercetin co-treated with Dietary Fats] affects the expression of CYP4A31 mRNA (PMID 23359794)
- Quercetin analog inhibits the reaction [POMC protein modified form results in increased expression of DCT protein] (PMID 26586997)
- Quercetin inhibits the reaction [Dietary Fats results in decreased expression of DIO1 mRNA] (PMID 27260466)
- [Quercetin co-treated with Lipopolysaccharides] results in decreased expression of DNASE1L3 mRNA (PMID 38823456)
- Quercetin inhibits the reaction [Lipopolysaccharides results in increased phosphorylation of EGFR protein] (PMID 23099361)
- Quercetin inhibits the reaction [Dietary Fats results in decreased expression of EIF4EBP1 mRNA] (PMID 24025686)
- [Quercetin co-treated with Lipopolysaccharides] results in decreased expression of EPHA2 mRNA (PMID 38823456)
- Quercetin inhibits the reaction [[Methionine deficiency co-treated with Choline deficiency] results in decreased expression of FABP1 mRNA] (PMID 25712622)
- [Dietary Fats co-treated with Quercetin] affects the expression of FABP5 mRNA (PMID 25047408)
- [Quercetin co-treated with Dexamethasone co-treated with 1-Methyl-3-isobutylxanthine co-treated with INS1 protein] results in decreased expression of FASN protein (PMID 18586010)
- Quercetin inhibits the reaction [[Dietary Fats co-treated with Dietary Sucrose] results in increased expression of FASN mRNA] (PMID 21462320)
- Quercetin inhibits the reaction [Dietary Fats results in increased expression of FASN mRNA] (PMID 22447684, 24025686)
- Quercetin inhibits the reaction [Dietary Fats results in increased expression of FASN protein] (PMID 22447684)
- Quercetin inhibits the reaction [Dietary Fats results in increased expression of FBXO32 mRNA] (PMID 25614714)
- Quercetin inhibits the reaction [Palmitic Acid results in increased expression of FBXO32 mRNA] (PMID 25614714)
- Quercetin inhibits the reaction [Dietary Fats results in increased expression of FDFT1 mRNA] (PMID 22447684)
- Quercetin promotes the reaction [Cyclic AMP results in increased expression of FDX1 mRNA] (PMID 28668616)
- [Quercetin co-treated with Lipopolysaccharides] results in increased expression of FN1 mRNA (PMID 38823456)
- Quercetin inhibits the reaction [Dietary Fats results in decreased expression of FNTA mRNA] (PMID 22447684)
- Quercetin inhibits the reaction [Oxaliplatin results in increased expression of FOS protein] (PMID 24908156)
- Quercetin inhibits the reaction [TNFSF11 protein results in increased expression of FOS mRNA] (PMID 16434028)
- Quercetin inhibits the reaction [[Methionine deficiency co-treated with Choline deficiency] results in decreased expression of FOXA1 mRNA] (PMID 25712622)
- [Resveratrol co-treated with Quercetin co-treated with Phytic Acid] results in increased expression of FOXO1 mRNA (PMID 18657603)
- Mirtazapine promotes the reaction [Quercetin inhibits the reaction [phenylhydrazine results in decreased expression of FSHB protein]] (PMID 38740240)
- Quercetin inhibits the reaction [phenylhydrazine results in decreased expression of FSHB protein] (PMID 38740240)
- Quercetin promotes the reaction [Mirtazapine inhibits the reaction [phenylhydrazine results in decreased expression of FSHB protein]] (PMID 38740240)
- Quercetin inhibits the reaction [Ethanol results in increased expression of FTL1 mRNA] (PMID 24569067)
- Quercetin inhibits the reaction [[Iron co-treated with Ethanol] results in increased expression of FTL1 mRNA] (PMID 24569067)
- Quercetin inhibits the reaction [Iron results in increased expression of FTL1 mRNA] (PMID 24569067)
- Quercetin inhibits the reaction [Kainic Acid results in increased expression of GABRB1 mRNA] (PMID 27386150)
- Quercetin inhibits the reaction [Kainic Acid results in increased expression of GABRB3 mRNA] (PMID 27386150)
- Quercetin inhibits the reaction [Galactose results in decreased expression of GAP43 mRNA] (PMID 16707173)
- [Quercetin co-treated with Lipopolysaccharides] results in decreased expression of GBP5 mRNA (PMID 38823456)
- NFE2L2 protein affects the reaction [Quercetin results in increased expression of GCLC protein] (PMID 36584933)
- Quercetin inhibits the reaction [Benzo(a)pyrene results in increased activity of GGT1 protein] (PMID 18057710)
- [Quercetin co-treated with Lipopolysaccharides] results in decreased expression of GHRL mRNA (PMID 38823456)
- [Quercetin co-treated with Lead] results in increased expression of GJA1 mRNA (PMID 32232643)
- Quercetin inhibits the reaction [Dietary Fats results in increased expression of GJA1 mRNA] (PMID 27260466)
- Quercetin promotes the reaction [Strychnine results in decreased activity of GLRA1 protein] (PMID 20719748)
- Quercetin inhibits the reaction [Dietary Fats results in increased expression of GPAM mRNA] (PMID 22447684)
- [Quercetin co-treated with Lipopolysaccharides] results in decreased expression of GPRC5B mRNA (PMID 38823456)
- Quercetin inhibits the reaction [Carbon Tetrachloride results in increased activity of GPT protein] (PMID 26218279)
- Quercetin inhibits the reaction [perfluorooctanoic acid results in increased expression of GPT protein] (PMID 26054880)
- Quercetin inhibits the reaction [Calcium Chloride results in increased expression of GPX1 mRNA] (PMID 24337353)
- Quercetin inhibits the reaction [[Dietary Fats co-treated with Dietary Sucrose] results in decreased expression of GPX1 mRNA] (PMID 21462320)
- Quercetin inhibits the reaction [Calcium Chloride results in increased expression of GPX3 mRNA] (PMID 24337353)
- Quercetin inhibits the reaction [Chloroquine results in decreased expression of GPX4 mRNA] (PMID 23607047)
- 2-(4-morpholinyl)-8-phenyl-4H-1-benzopyran-4-one inhibits the reaction [Quercetin inhibits the reaction [Okadaic Acid affects the phosphorylation of GSK3B protein]] (PMID 27050422)
- Quercetin inhibits the reaction [Dietary Fats results in increased expression of GSK3B mRNA] (PMID 27260466)
- Quercetin inhibits the reaction [Okadaic Acid affects the phosphorylation of GSK3B protein] (PMID 27050422)
- [Quercetin co-treated with sodium nitrate] results in increased activity of GSR protein (PMID 24860958)
- Quercetin inhibits the reaction [Benzo(a)pyrene results in decreased activity of GSR protein] (PMID 18057710)
- Quercetin inhibits the reaction [Chloroquine results in decreased activity of GSR protein] (PMID 23607047)
- Quercetin inhibits the reaction [Chloroquine results in decreased expression of GSR mRNA] (PMID 23607047)
- Quercetin inhibits the reaction [Diethylnitrosamine results in decreased activity of GSR protein] (PMID 34726822)
- Quercetin inhibits the reaction [Peroxynitrous Acid results in decreased activity of GSR protein] (PMID 15831208)
- Quercetin inhibits the reaction [Ethanol inhibits the reaction [SMAD4 protein binds to HAMP promoter]] (PMID 24746831)
- Quercetin inhibits the reaction [Ethanol results in decreased expression of HAMP mRNA] (PMID 24746831)
- Quercetin inhibits the reaction [Ethanol results in decreased expression of HAMP protein] (PMID 24746831)
- Quercetin inhibits the reaction [Iron Carbonyl Compounds results in increased expression of HAMP mRNA] (PMID 24746831)
- Quercetin inhibits the reaction [Iron Carbonyl Compounds results in increased expression of HAMP protein] (PMID 24746831)
- [Dietary Fats co-treated with Quercetin] affects the expression of HAO2 mRNA (PMID 25047408)
- erastin inhibits the reaction [Quercetin inhibits the reaction [ochratoxin A results in increased expression of HAVCR1 mRNA]] (PMID 39053875)
- Quercetin inhibits the reaction [ochratoxin A results in increased expression of HAVCR1 mRNA] (PMID 39053875)
- Quercetin inhibits the reaction [[Methionine deficiency co-treated with Choline deficiency] results in increased expression of HBP1 mRNA] (PMID 22915297)
- Quercetin inhibits the reaction [Methylnitrosourea results in decreased expression of HGF mRNA] (PMID 18675455)
- Quercetin inhibits the reaction [Carbon Tetrachloride results in increased expression of and affects the localization of HMGB1 protein] (PMID 27601294)
- Quercetin inhibits the reaction [Carbon Tetrachloride results in increased expression of HMGB1 mRNA] (PMID 27601294)
- Quercetin inhibits the reaction [HMGB1 protein results in increased activity of and affects the localization of RELA protein] (PMID 19265175)
- Quercetin inhibits the reaction [HMGB1 protein results in increased degradation of NFKBIA protein] (PMID 19265175)
- Quercetin inhibits the reaction [HMGB1 protein results in increased expression of IL1B mRNA] (PMID 19265175)
- Quercetin inhibits the reaction [HMGB1 protein results in increased expression of TNF mRNA] (PMID 19265175)
- Quercetin inhibits the reaction [HMGB1 protein results in increased phosphorylation of MAPK1 protein] (PMID 19265175)
- Quercetin inhibits the reaction [HMGB1 protein results in increased phosphorylation of MAPK3 protein] (PMID 19265175)
- Quercetin inhibits the reaction [HMGB1 protein results in increased secretion of IL1B protein] (PMID 19265175)
- Quercetin inhibits the reaction [HMGB1 protein results in increased secretion of TNF protein] (PMID 19265175)
- Quercetin inhibits the reaction [Hydrogen Peroxide promotes the reaction [HSPA1A protein binds to HMGB1 protein]] (PMID 17513788)
- Quercetin inhibits the reaction [lipopolysaccharide, Escherichia coli O111 B4 affects the localization of HMGB1 protein] (PMID 19265175)
- Quercetin inhibits the reaction [lipopolysaccharide, Escherichia coli O111 B4 results in increased expression of HMGB1 protein] (PMID 19265175)
- Quercetin inhibits the reaction [lipopolysaccharide, Escherichia coli O111 B4 results in increased secretion of and affects the localization of HMGB1 protein] (PMID 19265175)
- Quercetin inhibits the reaction [TNF protein results in increased secretion of and affects the localization of HMGB1 protein] (PMID 19265175)
- 2-(2-amino-3-methoxyphenyl)-4H-1-benzopyran-4-one inhibits the reaction [Quercetin results in increased expression of HMOX1 mRNA] (PMID 15876423)
- 2-(2-amino-3-methoxyphenyl)-4H-1-benzopyran-4-one inhibits the reaction [Quercetin results in increased expression of HMOX1 protein] (PMID 15876423, 16171798)
- 4-(4-fluorophenyl)-2-(4-hydroxyphenyl)-5-(4-pyridyl)imidazole inhibits the reaction [Quercetin results in increased expression of HMOX1 protein] (PMID 26505893)
- Acetylcysteine inhibits the reaction [Quercetin analog results in increased expression of HMOX1 mRNA] (PMID 27777014)
- AG 1879 inhibits the reaction [Quercetin results in increased expression of HMOX1 protein] (PMID 16171798)
- Cycloheximide inhibits the reaction [Quercetin results in increased expression of HMOX1 protein] (PMID 15876423)
- Dactinomycin inhibits the reaction [Quercetin results in increased expression of HMOX1 protein] (PMID 15876423)
- Hemin promotes the reaction [Quercetin results in increased expression of HMOX1 protein] (PMID 14563492)
- herbimycin inhibits the reaction [Quercetin results in increased expression of HMOX1 protein] (PMID 16171798)
- HMOX1 protein promotes the reaction [Quercetin inhibits the reaction [Lipopolysaccharides results in increased activity of NOS2 protein]] (PMID 14563492)
- [Lipopolysaccharides co-treated with Quercetin] results in increased expression of HMOX1 mRNA (PMID 23735482)
- [Lipopolysaccharides co-treated with Quercetin] results in increased expression of HMOX1 protein (PMID 23735482)
- NFE2L2 protein affects the reaction [Quercetin results in increased expression of HMOX1 protein] (PMID 36584933)
- pyrazolanthrone inhibits the reaction [Quercetin results in increased expression of HMOX1 protein] (PMID 16171798)
- pyrazolanthrone promotes the reaction [Quercetin analog results in increased expression of HMOX1 mRNA] (PMID 27777014)
- Quercetin affects the reaction [Dietary Fats affects the expression of HMOX1 protein] (PMID 24017971)
- [Quercetin co-treated with Hypochlorous Acid] results in increased expression of HMOX1 protein (PMID 24017971)
- Quercetin inhibits the reaction [4-nitrophenol results in increased expression of HMOX1 mRNA] (PMID 23997041)
- Quercetin inhibits the reaction [Carbon Tetrachloride results in decreased expression of HMOX1 mRNA] (PMID 25471833)
- Quercetin inhibits the reaction [Hemin results in increased expression of HMOX1 protein] (PMID 16109301)
- Quercetin inhibits the reaction [nickel sulfate results in decreased expression of HMOX1 protein] (PMID 25957741)
- Quercetin inhibits the reaction [TLR7 protein results in increased expression of HMOX1] (PMID 26329008)
- Quercetin promotes the reaction [Lipopolysaccharides results in increased expression of HMOX1 mRNA] (PMID 26505893)
- Quercetin promotes the reaction [Lipopolysaccharides results in increased expression of HMOX1 protein] (PMID 26505893)
- SB 203580 inhibits the reaction [Quercetin analog results in increased expression of HMOX1 mRNA] (PMID 27777014)
- SB 203580 inhibits the reaction [Quercetin results in increased expression of HMOX1 protein] (PMID 16171798)
- U 0126 inhibits the reaction [Quercetin results in increased expression of HMOX1 protein] (PMID 16171798, 26505893)
- [Quercetin co-treated with Lipopolysaccharides] results in increased expression of HP mRNA (PMID 38823456)
- Quercetin inhibits the reaction [sodium arsenite results in increased expression of HSD3B protein] (PMID 28414027)
- Quercetin inhibits the reaction [sodium arsenite results in increased expression of HSD3B1 mRNA] (PMID 28414027)
- Quercetin inhibits the reaction [benzyloxycarbonylleucyl-leucyl-leucine aldehyde results in increased expression of HSF2 protein] (PMID 15914627)
- Quercetin inhibits the reaction [benzyloxycarbonylleucyl-leucyl-leucine aldehyde results in increased expression of HSF4 protein] (PMID 15914627)
- Quercetin inhibits the reaction [Hydrogen Peroxide affects the localization of HSPA1A protein] (PMID 17513788)
- Quercetin inhibits the reaction [sodium arsenite results in increased expression of HSPA1A protein] (PMID 14606951)
- Quercetin inhibits the reaction [CPG-oligonucleotide results in increased expression of HSPA1B protein] (PMID 17046822)
- Quercetin inhibits the reaction [benzyloxycarbonylleucyl-leucyl-leucine aldehyde results in increased expression of HSPA4 protein] (PMID 15914627)
- Quercetin inhibits the reaction [benzyloxycarbonylleucyl-leucyl-leucine aldehyde results in increased expression of HSPB1 protein] (PMID 15914627)
- [Quercetin co-treated with Lipopolysaccharides] results in decreased expression of HYAL1 mRNA (PMID 38823456)
- Quercetin inhibits the reaction [Lipopolysaccharides results in increased expression of ICAM1 mRNA] (PMID 22185406)
- Quercetin inhibits the reaction [Methylnitrosourea results in decreased expression of IFNA4 mRNA] (PMID 18675455)
- Quercetin inhibits the reaction [[IFNB1 protein co-treated with Lipopolysaccharides] results in increased abundance of Nitric Oxide] (PMID 22185406)
- [Quercetin co-treated with Lipopolysaccharides] results in decreased expression of IFNG protein (PMID 38823456)
- Quercetin inhibits the reaction [[IFNG protein co-treated with Lipopolysaccharides] results in increased abundance of Nitric Oxide] (PMID 22185406)
- Quercetin inhibits the reaction [IFNG protein results in increased expression of NOS2 mRNA] (PMID 16171798)
- Quercetin inhibits the reaction [IFNG protein results in increased expression of NOS2 protein] (PMID 16171798)
- Quercetin inhibits the reaction [IFNG protein results in increased phosphorylation of STAT1 protein] (PMID 16171798)
- Quercetin inhibits the reaction [[lipopolysaccharide, Escherichia coli O111 B4 co-treated with IFNG protein] results in increased phosphorylation of JAK1 protein] (PMID 20060843)
- Quercetin inhibits the reaction [[lipopolysaccharide, Escherichia coli O111 B4 co-treated with IFNG protein] results in increased phosphorylation of MAPK1 protein] (PMID 20060843)
- Quercetin inhibits the reaction [[lipopolysaccharide, Escherichia coli O111 B4 co-treated with IFNG protein] results in increased phosphorylation of MAPK3 protein] (PMID 20060843)
- Quercetin inhibits the reaction [[lipopolysaccharide, Escherichia coli O111 B4 co-treated with IFNG protein] results in increased phosphorylation of SRC protein] (PMID 20060843)
- Quercetin inhibits the reaction [[lipopolysaccharide, Escherichia coli O111 B4 co-treated with IFNG protein] results in increased phosphorylation of STAT1 protein] (PMID 20060843)
- Quercetin inhibits the reaction [[lipopolysaccharide, Escherichia coli O111 B4 co-treated with IFNG protein] results in increased phosphorylation of TYK2 protein] (PMID 20060843)
- Quercetin inhibits the reaction [[[Lipopolysaccharides co-treated with IFNG protein] results in increased expression of NOS2 mRNA] which results in increased chemical synthesis of Nitric Oxide] (PMID 11020457)
- Quercetin inhibits the reaction [Lipopolysaccharides results in decreased expression of IFNGR1 mRNA] (PMID 22185406)
- Quercetin inhibits the reaction [Methylnitrosourea results in increased expression of IFRD1 mRNA] (PMID 18675455)
- Quercetin inhibits the reaction [IGF1 protein results in increased phosphorylation of IGF1R protein] (PMID 24353828)
- Quercetin inhibits the reaction [IGF1 protein results in increased phosphorylation of IRS1 protein] (PMID 24353828)
- Quercetin inhibits the reaction [IGF1 protein results in increased phosphorylation of RPS6KB1 protein] (PMID 24353828)
- Quercetin inhibits the reaction [Lipopolysaccharides results in increased activity of IKBKB protein] (PMID 16171798)
- dorsomorphin inhibits the reaction [Quercetin promotes the reaction [Lipopolysaccharides results in increased expression of IL10 mRNA]] (PMID 24465016)
- dorsomorphin inhibits the reaction [Quercetin results in increased expression of IL10 mRNA] (PMID 24465016)
- Quercetin promotes the reaction [Lipopolysaccharides results in increased expression of IL10 mRNA] (PMID 24465016)
- Quercetin inhibits the reaction [Lipopolysaccharides results in increased expression of IL12B mRNA] (PMID 22185406)
- [Quercetin co-treated with Lipopolysaccharides] results in decreased expression of IL15RA mRNA (PMID 38823456)
- [Quercetin co-treated with Lipopolysaccharides] results in decreased expression of IL17A protein (PMID 38823456)
- Quercetin inhibits the reaction [Lipopolysaccharides results in increased expression of IL1A mRNA] (PMID 22185406)
- dorsomorphin inhibits the reaction [Quercetin inhibits the reaction [Lipopolysaccharides results in increased expression of IL1B mRNA]] (PMID 24465016)
- dorsomorphin inhibits the reaction [Quercetin results in decreased expression of IL1B mRNA] (PMID 24465016)
- erastin inhibits the reaction [Quercetin inhibits the reaction [ochratoxin A results in increased expression of IL1B mRNA]] (PMID 39053875)
- [Quercetin co-treated with Lipopolysaccharides] affects the expression of IL1B mRNA (PMID 20579867)
- Quercetin inhibits the reaction [1-Methyl-4-phenylpyridinium results in increased expression of IL1B mRNA] (PMID 22919443)
- Quercetin inhibits the reaction [1-Methyl-4-phenylpyridinium results in increased expression of IL1B protein] (PMID 22919443)
- Quercetin inhibits the reaction [Calcium Chloride results in increased expression of IL1B protein] (PMID 22728078)
- Quercetin inhibits the reaction [Carbon Tetrachloride results in increased expression of IL1B protein] (PMID 26218279)
- Quercetin inhibits the reaction [Cholesterol promotes the reaction [Lipopolysaccharides results in increased secretion of IL1B protein]] (PMID 22869926)
- Quercetin inhibits the reaction [Klebsiella O3 lipopolysaccharide results in increased expression of IL1B mRNA] (PMID 25413579)
- Quercetin inhibits the reaction [Klebsiella O3 lipopolysaccharide results in increased expression of IL1B protein] (PMID 25413579)
- Quercetin inhibits the reaction [lipopolysaccharide, Escherichia coli O111 B4 results in increased expression of IL1B mRNA] (PMID 19265175)
- Quercetin inhibits the reaction [lipopolysaccharide, Escherichia coli O111 B4 results in increased expression of IL1B protein] (PMID 23353651)
